Pathway figure: LPS-induced abortion by regulating strong cellular network
Paper: Modulatory Mechanism of Polyphenols and Nrf2 Signaling Pathway in LPS Challenged Pregnancy Disorders. Tarique Hussain, et al. Oxid Med Cell Longev. 2017;2017:8254289. PMC5613688, Figure 1

Caption: LPS-induced abortion by regulating strong cellular network. After induction of LPS, binding protein interacts with Toll-like receptor 4 (TLR4) and activates downstream adaptor proteins MYD-88, which subsequently stimulate IKK complex, resulting in ubiquitination and phosphorylation of IkBα proteins that translocate NF-κB into the nucleus for production of several proinflammatory cytokines such as TNF-α, IL-β, IL-6, and PGF2E which causes microvascular damage leading to thrombosis, ischemia, necrosis of decidual cells, and finally abortion. On the other hand, flavonoids prevent abortion by inhibition of IKK complex proteins and bring NF-κB into its inactivated form in cytoplasm. These beneficial effects of flavonoids are mediated by activation of PI3K/Akt pathway; hence, it prevents development of free radicals by supplementation of flavonoids during pregnancy.
